ZU5 domain containing
Organism: Homo sapiens
Source: HGNC, mainclass

Members (13):
- ANK1, ANK2, ANK3, DTHD1, MACC1, PIDD1, SH3BP4, TJP1, UNC5A, UNC5B, UNC5C, UNC5CL, UNC5D